Candidate Homo sapiens genes, from OCR of the figure and alias matching: FAS, ARG1, TAM, CD4, FOXP3

Caption: Metabolic reprogramming in immune cells during tumor progression. Immune cells in the TME achieve immunosuppressive and pro-tumor phenotypes through metabolic reprogramming. (A) M1 macrophages prefer glycolysis and secrete a large amount of lactate. M2 macrophages tend to show enhanced fatty acid oxidative phosphorylation ability. M2 macrophages mainly rely on FAO, OXPHOS and glutamine metabolism. (B) Immediately after DC activation, glycolysis increases rapidly to provide ATP. DCs express ARG1 and IDO enzymes. Hydrolyze arginine and tryptophan. (C) High lactate concentration blocks CD4+ T cell glycolysis. CD4+ T cells increase lipid uptake leading to a metabolic shift toward FAO. (D) MDSCs express ARG1 and IDO enzymes. Hydrolyze arginine and tryptophan. Tumor-infiltrating MDSCs exhibit enhanced glycolysis and OXPHOS. (E) In Tregs, FOXP3 expression inhibits glycolysis while promoting OXPHOS. FASN overexpression enhances lipid metabolism. (F) NK-mediated glycolysis via mTORC1 signaling. and OXPHOS. (G) High lactate concentrations block T cell glycolysis. Activated CD8+ T cells convert glucose and glutamine into biomass and rely on the Pl3K and AKT pathways. CD8+ T cells tend to FAO increase lipid uptake
Paper: Mitochondria-targeted strategies in tumor immunity. Xudong Cheng, et al. Front Immunol. 2025;16(NA). PMC12611915, F2
Pathway figure: Metabolic reprogramming in immune cells during tumor progression
